Organism: Homo sapiens

Complexes listed under this subunit:
[this subunit] x2 [PDB; PDB:8ta5, PDB:8ta4, PDB:8ta6, PDB:8gqu, PDB:8ta2, PDB:7xja, PDB:7xf5, PDB:8ta3]

Subunit: CLCN2